1,2-Dihydroxy-8-carboxynaphthalene (cpd09796) in ModelSEED biochemistry

formula C11H7O4, charge -1, mass 203.0; SMILES O=C([O-])c1cccc2ccc(O)c(O)c12; InChIKey UACHLBCIWAPMNM-UHFFFAOYSA-M

Synonyms: 7,8-Dihydroxy-1-naphthalenecarboxylic acid

KEGG C14093

Formed in:
- cis-1,2-Dihydroxy-1,2-dihydro-8-carboxynaphthalene => 2 H+ + 1,2-Dihydroxy-8-carboxynaphthalene (rxn04729, EC 1.1.-.-)
Consumed in:
- O2 + 1,2-Dihydroxy-8-carboxynaphthalene => H+ + 2-Carboxy-2-hydroxy-8-carboxychromene (rxn04730, EC 1.13.-.-)